MNXR154491: 1-9-Octadecenoyl-sn-glycerol-3-phosphate O-acyltransferase (C18:1(9Z)) (CoA Substrate)

Reaction: (9Z)-octadecenoyl-CoA + 1-octadec-9-enoyl-sn-glycerol 3-phosphate = 1,2-dioctadec-9-enoyl-sn-glycerol 3-phosphate + CoA
Not balanced or not checked.
Compounds:
- (9Z)-octadecenoyl-CoA (MNXM1364155; chebi:57387), C39H64N7O17P3S, charge -4, SMILES CCCCCCCC/C=C\CCCCCCCC(=O)SCCNC(=O)CCNC(=O)[C@H](O)C(C)(C)COP(=O)([O-])OP(=O)([O-])OC[C@H]1O[C@@H](N2C=NC3=C2N=CN=C3N)[C@H](O)[C@@H]1OP(=O)([O-])[O-]
- 1-octadec-9-enoyl-sn-glycerol 3-phosphate (MNXM145555; biggM:1odec9eg3p)
- 1,2-dioctadec-9-enoyl-sn-glycerol 3-phosphate (MNXM147355; biggM:pa181_9)
- CoA (MNXM727276; chebi:57287), C21H32N7O16P3S, charge -4, SMILES CC(C)(COP(=O)([O-])OP(=O)([O-])OC[C@H]1O[C@@H](N2C=NC3=C2N=CN=C3N)[C@H](O)[C@@H]1OP(=O)([O-])[O-])[C@@H](O)C(=O)NCCC(=O)NCCS

The same reaction in each source database:
- BiGG AGPATCOA_OLE_OLE_c (1-9-Octadecenoyl-sn-glycerol-3-phosphate O-acyltransferase (C18:1(9Z)) (CoA Substrate)): Coenzyme A + 1,2-dioctadec-9-enoyl-sn-glycerol 3-phosphate = Octadecenoyl-CoA (n-C18:1CoA) + 1-octadec-9-enoyl-sn-glycerol 3-phosphate
